Reactions and enzymes of one metabolic pathway
- aminodeoxychorismate synthase (EC 2.6.1.85) [Saccharomyces cerevisiae S288C ABZ1; Escherichia coli K-12 pabA, pabB; Arabidopsis thaliana ADCS; Bacillus subtilis subsp. subtilis str. 168 pabA, pabB]; 2-amino-4-deoxychorismate synthase (EC 2.6.1.86): (2S)-2-amino-4-deoxychorismate + L-glutamate = chorismate + L-glutamine
   note: natural substrates
   ids: KEGG R08956; MetaCyc RXN-9028; SABIO-RK 15416; BRENDA BR48884
- trans-2,3-dihydro-3-hydroxyanthranilic acid synthase (EC 3.3.2.15): (5S,6S)-6-amino-5-[(1-carboxyethenyl)oxy]cyclohexa-1,3-diene-1-carboxylate + H2O = (5S,6S)-6-amino-5-hydroxycyclohexa-1,3-diene-1-carboxylic acid + pyruvate
   note: natural substrates
   ids: MetaCyc RXN-9030; BRENDA BR49262
-  (EC 2.5.1.M31): 4,6,8-trihydroxydibenzodiazepinone + (2E,6E)-farnesyl diphosphate = diazepinomicin + diphosphate
   note: natural substrates
   ids: MetaCyc RXN-15400
- no enzyme assigned: 2-amino-6-hydroxy-1,4-benzoquinone + 3-hydroxyanthranilate adenylate + reduced two electron carrier = 4,6,8-trihydroxydibenzodiazepinone + AMP + H2O + oxidized electron carrier
   note: natural substrates, generic
   ids: MetaCyc RXN-23295
-  (EC 1.14.19): 6-aminobenzene-1,2,4-triol + dioxygen + reduced ferredoxin [iron-sulfur] cluster + H+ = 2-amino-6-hydroxy-1,4-benzoquinone + H2O + oxidized ferredoxin [iron-sulfur] cluster
   note: natural substrates, generic, protein
   ids: MetaCyc RXN-23296
-  (EC 1.14.13): 5-aminobenzene-1,3-diol + dioxygen + NADPH + H+ = 6-aminobenzene-1,2,4-triol + H2O + NADP+
   note: natural substrates
   ids: MetaCyc RXN-23297
-  (EC 1.14.13): 3-amino-5-hydroxybenzoate + dioxygen + NADH + H+ = 5-aminobenzene-1,3-diol + CO2 + H2O + NAD+
   note: DkpG; natural substrates
   ids: MetaCyc RXN-23298
-  (EC 1.3.1): (5S,6S)-6-amino-5-hydroxycyclohexa-1,3-diene-1-carboxylate + NAD+ = 3-hydroxyanthranilate + NADH + H+
   note: natural substrates
   ids: MetaCyc RXN-23299
- no enzyme assigned: 3-hydroxyanthranilate + ATP + H+ = 3-hydroxyanthranilate adenylate + diphosphate
   note: natural substrates
   ids: MetaCyc RXN-23294
Gene names in square brackets are Swiss-Prot proteins with that EC number.

Pathway: diazepinomicin biosynthesis (MetaCyc pathway; reactions matched in BKMS-react)